Capsule polysaccharide biosynthesis in Haemophilus influenzae

Class: Capsule biogenesis

Member: Bifunctional ribulose 5-phosphate reductase/CDP-ribitol pyrophosphorylase Acs1, gene acs1, UniProt Q48154, EC 2.7.7.40, 1.1.1.405
  D-ribitol 5-phosphate + CTP + H(+) = CDP-L-ribitol + diphosphate [RHEA:12456] PMID:10094675
  D-ribitol 5-phosphate + NADP(+) = D-ribulose 5-phosphate + NADPH + H(+) [RHEA:19921] PMID:10094675
  Function: Catalyzes the NADPH-dependent reduction of D-ribulose 5-phosphate to D-ribitol 5-phosphate and the further reaction of D-ribitol 5-phosphate with CTP to form CDP-ribitol.
  Evidence for the pathway: curator inference
Member: Bifunctional ribulose 5-phosphate reductase/CDP-ribitol pyrophosphorylase Bcs1, gene bcs1, UniProt Q48230, EC 2.7.7.40, 1.1.1.405
  D-ribitol 5-phosphate + CTP + H(+) = CDP-L-ribitol + diphosphate [RHEA:12456] PMID:11305920, PMID:15362865
  D-ribitol 5-phosphate + NADP(+) = D-ribulose 5-phosphate + NADPH + H(+) [RHEA:19921] PMID:11305920, PMID:15362865
  Evidence for the pathway: curator inference
